A KEGG ortholog group

Functional classification:
* KEGG Orthology (KO) > Not Included in Pathway or Brite > Poorly characterized > Function unknown

Name of this ortholog: uncharacterized protein
KEGG ortholog K06956

Genes in model organisms:
* Escherichia coli K-12 MG1655: tcyP
* Bacillus subtilis subsp. subtilis 168: tcyP

Cross-references:
* COG: COG1823

References:
* Yamazaki S et al. ydjN encodes an S-sulfocysteine transporter required by Escherichia coli for growth on S-sulfocysteine as a sulfur source. FEMS Microbiol Lett 363:fnw185 (2016) doi:10.1093/femsle/fnw185
* Burguiere P et al. Three different systems participate in L-cystine uptake in Bacillus subtilis. J Bacteriol 186:4875-84 (2004) doi:10.1128/JB.186.15.4875-4884.2004
